Pathway figure: Visualization of molecular processes associated with photosynthesis using MapMan
Paper: Erythromycin Treatment of Brassica campestris Seedlings Impacts the Photosynthetic and Protein Synthesis Pathways. Young-Eun Yoon, et al. Life (Basel). 2020 Dec;10(12):311. PMC7759809, F5

Caption: Visualization of molecular processes associated with photosynthesis using MapMan. A photosynthetic pathway showing that 5 mg/L Ery changed protein (colored squares) levels along with log2 values. Color gradients represent the relative differences in protein accumulation from high (red, +4) to low (green, −4). (A) Light reactions, thylakoids in the chloroplast (B) Calvin cycle, stroma in the chloroplast
